Metabolic Pathways, Enzymes, and Metabolites: Opportunities in Cancer Therapy
Metabolic Pathways, Enzymes, and Metabolites: Opportunities in Cancer Therapy. Rishabh Kumar, et al. Cancers (Basel). 2022 Nov;14(21):5268. PMC9656396, F3

Akt mTOR signaling Pathway in Lipid Synthesis. The phosphatidylinositol-3-kinase (PI3K)/Akt and the mammalian target of rapamycin (mTOR) signaling regulate lipid metabolism. The most often dysregulated mechanism in cancer is PI3K signaling, which promotes growth, proliferation, and survival. When receptor tyrosine kinases are activated, PI3K is recruited to the plasma membrane and phosphorylates Phosphatidylinositol 4,5-bisphosphate (PIP2) to Phosphatidylinositol (3,4,5)-trisphosphate (PIP3). AKT binds to PIP3, allowing PDK1 and mTORC2 to activate. AKT stimulates lipogenesis directly by inhibiting Glycogen synthase kinase 3, activating ATP citrate lyase to make acetyl-CoA, and phosphorylating NADK to produce NADP+ for NADPH production. PI3K signaling is also intertwined with mTORC1 and mTORC2. mTORC1 controls lipogenesis by inhibiting lipin-1, a negative regulator of nuclear Sterol regulatory element-binding protein-1c, and activating the splicing factor Serine/threonine-protein kinase (SRPK2), boosting the production of lipogenic enzymes such as ATP citrate lyase (ACLY), Fatty acid synthase (FASN), and acetyl-CoA synthetase 2 (ACSS2). Finally, mTORC2 activation promotes lipogenesis via AKT-dependent and independent processes, with the latter involving phosphorylation of serum- and glucocorticoid-regulated kinase (SGK1) and Protein kinase C (PKCs), followed by sterol regulatory element binding protein-1c (SREBP1c) activation.

Possible Homo sapiens genes, matched automatically to the figure's text: TSC1, TSC2, RHEB, SRPK2, PTEN, SGK1, FASN, ACSS2, ACLY, GSK3B, FBXW7, NADK, PDK1
